sox6 (ZFIN:ZDB-GENE-081120-6)
Organism: Danio rerio
Type: Gene Ontology causal activity model

Annotated activities:
- sox6 acts causally upstream of or within skeletal muscle tissue development [PMID 27880909]
- sox6 acts causally upstream of or within adipose tissue development [PMID 26893351]
- sox6 acts causally upstream of or within muscle cell fate specification [PMID 25671076]